Phosphatidylethanolamine biosynthesis in Ehrlichia ruminantium (strain Gardel)

Class: Phospholipid metabolism

Sub-pathway: phosphatidylethanolamine from CDP-diacylglycerol
Step 2 of 2: Phosphatidylserine decarboxylase proenzyme, gene psd (ERGA_CDS_03170), UniProt Q5FHJ9, EC 4.1.1.65
  a 1,2-diacyl-sn-glycero-3-phospho-L-serine + H(+) = a 1,2-diacyl-sn-glycero-3-phosphoethanolamine + CO2 [RHEA:20828]
  Cofactors: pyruvate
  Location: Cell membrane; Peripheral membrane protein
  Evidence for the pathway: by sequence model
